EC 3.1.3.16: protein-serine/threonine phosphatase (BRENDA) (part 18 of 30)
Reaction: [a protein]-serine/threonine phosphate + H2O = [a protein]-serine/threonine + phosphate

Function (continued):
- physiological function (the stable and dynamic subsets of microtubules are differentially regulated by protein phosphorylation-dependent mechanism. PPA2 is a major neuronal Ser/Thr protein phosphatase playing a role in the homeostasis of the neuronal cytoskeleton. The enzyme interacts with and dephosphorylates a variety of cytoskeletal proteins, resulting in major regulation of neuronal cytoskeletal dynamics. PP2A is a major tau and MAP2 phosphatase, but it can only dephosphorylate these phospho-MAPs when they are not bound to microtubules. Microtubule depolymerisation releases enzyme PP2A (and MAPs), resulting in enhanced dephosphorylation of cytosolic tubulin, tau and other MAPs like MAP2 and MAP1B. The MAP2 protein is differentially dephosphorylated by protein phosphatases PP2A, PP1 and calcineurin. PP2A, PP1 and calcineurin dephosphorylate MAPs, thereby affecting microtubule assembly); Homo sapiens [Hoffman 2017]
- physiological function (topical calcineurin inhibits DNA repair and reduces apoptosis in epidermal keratinocytes); Homo sapiens [Thaci 2010]
- physiological function (type 1 protein phosphatase is a critical negative regulator of Ca2+ cycling and contractility in the cardiomyocyte. In particular, it mediates restoration of cardiac function to basal levels, after beta-adrenergic stimulation, by dephosphorylating key phospho-proteins, role of PP1 in the heart and its critical regulation by the endogenous phospho-protein I-1, overview); Cavia porcellus, Mus musculus, Homo sapiens, Rattus norvegicus [Nicolaou 2009b]

Expression:
- down-regulated (reduced expression of phosphotyrosyl phosphatase activator leads to decreased protein phosphatase 2A (PP2A) activity. In particular, phosphotyrosyl phosphatase activator deficiency leads to decreased methylation in PP2A-C subunits. Complete loss of PP2Ac methylation leads to 30% reduction of PP2A activity); Arabidopsis thaliana [Chen 2014]
- up-regulated (abdominal aorta coarctation induces increases in calcineurin expression); Rattus norvegicus [Deng 2009b]
- up-regulated (both expression and activity of calcineurin A subunit are increased in paroxysmal atrial fibrillation and chronic atrial fibrillation patients); Homo sapiens [Heijman 2017]
- up-regulated (drought, salinity, and alkaline stresses lead to the upregulation of IbPP2A1 expression); Ipomoea batatas [Xu 2017]
- up-regulated (highly expressed in several human cancers (in 87.5% of primary hepatocellular carcinomas, 84% of primary lung cancers, and 81.8% of primary breast cancers)); Homo sapiens [Sents 2013]
- up-regulated (the expression of SP-PTP is highly upregulated in the group A Streptococcus population within the host cell); Streptococcus pyogenes serotype M1, Streptococcus pyogenes serotype M28 [Kant 2015]

Localisation:
- PP4 is not found at the centrosome in the plants; Arabidopsis thaliana [Cohen 2005]
- calcineurin isoforms are compartmentalised in cells through interaction with various anchoring proteins, thereby determining substrate specificity; Homo sapiens [Hoffman 2017]
- major relocalization of the cellular pool of isozymes PP!alpha and PP1gamma1 from the nucleolus to the nucleus and then to the cytoplasm during actinomycin D-induced apoptosis; Homo sapiens [Huang 2008]
- postribosomal supernatant; Oryctolagus cuniculus [Kramer 1987]
- postsynaptic densities, phosphatase 2B; Bos taurus, Mammalia [Merat 1987, Shenolikar 1984]
- subcellular distribution; Homo sapiens [Thelin 2005]
- the enzyme is identified both in stress granules and within the mRNA-bound interactome. The enzyme localises to P-bodies; Trypanosoma brucei brucei [Kramer 2017]
- the regulatory subunits have specific subcellular localizations, for example B56epsilon (PP2R5E) and PR72/PR130 (PPP2R3A) near the Z-line, or B56gamma (PP2R5C) and PR53 (PP2R4) near the nucleus. PP2A co-localizes with connexins; Homo sapiens [Heijman 2017]
- cell septum (PstP is localized to the septum); Mycobacterium tuberculosis, Mycolicibacterium smegmatis [Shamma 2022]
- cell wall; Mycobacterium tuberculosis, Mycolicibacterium smegmatis [Shamma 2022]
- centrosome; Drosophila melanogaster, Homo sapiens, Saccharomyces cerevisiae, Caenorhabditis elegans, Mus musculus [Cohen 2005, Toyo-oka 2008]
- centrosome (B-subunit of phosphatase PP2A); Dictyostelium discoideum [Murphy 1999]
- chloroplast; Arabidopsis thaliana [Cohen 2005]
- cilium; Caenorhabditis elegans [Ramulu 2001]
- cytoplasm; Mammalia, Oryctolagus cuniculus, Homo sapiens, Sus scrofa, Rattus norvegicus, Artemia sp., Cavia porcellus, Drosophila melanogaster, Amylomyces rouxii, Glycine max, Lambdavirus lambda, Psophocarpus tetragonolobus, Saccharomyces cerevisiae, Bos taurus, Trypanosoma brucei, Caenorhabditis elegans, Mus musculus, Arabidopsis thaliana [Ballou 1986, Takeda 1985, Schlender 1985, Hegardt 1986, Thoen 1986, Mieskes 1986, Stewart 1988, Cohen 1988, DeGuzman 1988, Usui 1988, Mieskes 1987, Orgad 1987, Seigelchifer 1984, Lin 1980, Tamura 1980a, Tamura 1980b, Begum 1991, Wollny 1984, Barik 1993, Nagase 1997, Ganguly 1999, Zhao 2000, Jeong 2003, Tolstykh 2000, Gentry 2002]
- cytoplasm; further papers [Chinkers 2004, Cohen 2005, Stefansson 2008, Golden 2008b, Vereshchagina 2008, Huang 2008, Rubiolo 2012, Taira 2013, Gallet 2014, Park 2012, Gregorio 2014, LeMaire 2017, Heijman 2017]
- cytoplasm (activation of Ppp involves translocation from the nucleus to the cytoplasm); Homo sapiens [Zeke 2005]
- cytoplasm (at lower concentrations than in the nucleus); Plasmodium falciparum [Lindenthal 2002]
- cytoplasm (heterotrimeric phosphatase 2A catalyzing the dephosphorylation of fructose-6-phosphate,2-kinase:fructose-2,6-bisphosphatase); Rattus norvegicus [Nishimura 1995]
- cytoplasm (in neuronal cells only in the cytoplasm); Rattus norvegicus [Chinkers 2004]
- cytoplasm (low levels); Plasmodium falciparum [Chinkers 2004]
- cytoplasm (predominantly); Homo sapiens, Trypanosoma brucei [Zhou 2003, Chaudhuri 2001]
- cytoplasm (some PP4c is cytoplasmic); Homo sapiens [Mourtada-Maarabouni 2008]
- cytoplasm (the 55000 Da isoform); Solanum lycopersicum [de la Fuente van Bentem 2003]
- cytoplasmic stress granule (the enzyme does not only localise to stress granules, but also to the posterior pole granule); Trypanosoma brucei brucei [Kramer 2017]
- cytoskeleton; Homo sapiens [Hoffman 2017]
- cytoskeleton (selected PP2A enzymes are associated in an inactive state with the microtubule cytoskeleton, detailed overview); Homo sapiens [Hoffman 2017]
- cytosol; Plasmodium falciparum, Dictyostelium discoideum, Rattus norvegicus, Mus musculus, Trypanosoma brucei, Drosophila melanogaster, Arabidopsis thaliana [Dobson 1999, Murphy 1999, Ichikawa 2004, Hatori 2004, Belakavadi 2007, Anderson 2006, Wang 2008b, Uhrig 2013]
- cytosol (PP2A activity is present in the cytosolic fraction); Rattus norvegicus [Wilkerson 2008]
- cytosol (under normal growth conditions, PP5 is primarily localized in the cytosol); Trypanosoma brucei [Jones 2008]
- endoplasmic reticulum (the 63000 Da isoform); Solanum lycopersicum [de la Fuente van Bentem 2003]
- extracellular; Yarrowia lipolytica [Jolivet 1998]
- extracellular (the enzyme is secreted); Streptococcus pyogenes serotype M6, Streptococcus pyogenes serotype M1 [Janczarek 2018, Kant 2015]
- intracellular; Ipomoea batatas [Xu 2017]
- kinetoplast; Trypanosoma brucei brucei [Kramer 2017]
- membrane; Drosophila melanogaster, Homo sapiens, Mus musculus [Orgad 1987, Zhao 2000, Crossthwaite 2006]
- membrane (PP2A activity is present in the membrane fraction); Rattus norvegicus [Wilkerson 2008]
- membrane (appears to be an integral membrane protein); Bos taurus [Honkanen 1991]
- membrane (membrane-associated, N-terminus is neccessary for membrane association); Caenorhabditis elegans [Ramulu 2001]
- membrane (phosphatase PP3); Bos taurus [Honkanen 1991]
- membrane (the 63000 Da isoform, integral membran protein); Solanum lycopersicum [de la Fuente van Bentem 2003]
- microsome; Cavia porcellus, Homo sapiens [Mieskes 1987, Kuroda 2007]
- microsome (phosphatase 2A, membrane associated, not bound); Cavia porcellus [Mieskes 1986]
- microsome (phosphatase IIm); Rattus norvegicus [Hegardt 1986]
- microtubule; Homo sapiens [De Wever 2014]
- microtubule (many Ser/Thr phosphatases are associated with the neuronal microtubule cytoskeleton, either directly, or indirectly through microtubule-associated proteins (MAPs). The regulated micortubule attachment of these major enzymes allows exquisite spatial modulation of MAPs phosphorylation and microtubule assembly and stability); Homo sapiens [Hoffman 2017]
- microtubule (many Ser/Thr phosphatases are associated with the neuronal microtubule cytoskeleton, either directly, or indirectly through microtubule-associated proteins (MAPs). The regulated microtubule attachment of these major enzymes allows exquisite spatial modulation of MAPs phosphorylation and microtubule assembly and stability); Homo sapiens [Hoffman 2017]
- microtubule (of postsynaptic dendrites, phosphatase 2B); Bos taurus, Mammalia [Merat 1987, Shenolikar 1984]
- mitochondrial membrane; Drosophila melanogaster, Caenorhabditis elegans [Takeda 2009]
- mitochondrion; Pisum sativum, Bos taurus, Homo sapiens [Miernyk 1987, Reed 1987, Damuni 1987a, Damuni 1987b, Dai 2006]
- myofilament (among the PP1 isoforms, PP1beta appears to be preferentially targeted to the myofilaments); Homo sapiens [Heijman 2017]
- nucleolus; Homo sapiens [Huang 2008]
- nucleus; Homo sapiens, Saccharomyces cerevisiae, Trypanosoma brucei, Plasmodium falciparum, Arabidopsis thaliana, Rattus norvegicus, Caenorhabditis elegans, Mus musculus [Zhou 2003, Jeong 2003, Chaudhuri 2001, Lindenthal 2002, Gentry 2002, Andreeva 2001b, Chinkers 2004, Inostroza 2005, Cohen 2005, Karlsson 2006, Anderson 2006, Phee 2008, Stefansson 2008, Pulido 2008, Genoud 2008, Huang 2008, Tanuma 2008, Taira 2013, Gregorio 2014, Uhrig 2013]
- nucleus (A-subunit of phosphatase PP2A); Dictyostelium discoideum [Murphy 1999]
- nucleus (MKP-1 is predominantly nuclear); Homo sapiens [Pulido 2008]
- nucleus (PP1 exhibits strong nuclear staining, PP2A and PP5 are more diffusely expressed); Rattus norvegicus [Wilkerson 2008]
- nucleus (activation of Ppp involves translocation from the nucleus to the cytoplasm); Homo sapiens [Zeke 2005]
- nucleus (predominantly); Plasmodium falciparum [Chinkers 2004]
- nucleus (the 55000 Da isoform); Solanum lycopersicum [de la Fuente van Bentem 2003]
- nucleus (the mutant abi1 shows a preferential nuclear accumulation compared with wild type ABI1); Arabidopsis thaliana [Moes 2008]
- nucleus (the subcellular localisation of PP4c is mainly nuclear); Homo sapiens [Mourtada-Maarabouni 2008]
- nucleus (with increase in growth temperature (up to 40°C) and geldanamycin treatment, PP5 translocates to the nucleus); Trypanosoma brucei [Jones 2008]
- particle-bound; Rattus norvegicus [Begum 1991]
- protoplast; Arabidopsis thaliana [Moes 2008]
- sarcoplasmic reticulum; Cavia porcellus, Mus musculus, Homo sapiens, Rattus norvegicus [Nicolaou 2009b]
- soluble; Homo sapiens [Kelker 2009]
- soluble (the 55000 Da isoform); Solanum lycopersicum [de la Fuente van Bentem 2003]
- thylakoid; Triticum aestivum [Sun 1989]

Source tissue:
- PP1 is ubiquitously expressed. PP1 co-localizes with connexins; Homo sapiens [Heijman 2017]
- PP2A is ubiquitously expressed; Homo sapiens [Heijman 2017]
- PP2C epsilon tissue expression analysis, no expression in brain, leukocytes, and testis; Homo sapiens [Jin 2004]
- PP4 is expressed in various cancer cell lines; Homo sapiens [Inostroza 2005]
- all tissues so far examined, phosphatases 2A, 2B, distribution of phosphatase 2A in rabbit tissues; Oryctolagus cuniculus [Ingebritsen 1983b]
- in vivo expression and response pattern of PP2A gene to environmental stress; Oryza sativa [Yu 2005]
- isozyme PP2C epsilon tissue expression analysis; Homo sapiens [Jin 2004]
- isozyme PPP3R1 is ubiquitously expressed in tissues; Homo sapiens [Liu 2005]
- mRNA levels are higher in conidia than during germination; Neurospora crassa [Chinkers 2004]
- not pancreas and salivary gland; Homo sapiens [Zhao 2000]
- spatial expression patterns of IbPP2A1, quantitative real-time PCR expression analysis, overview; Ipomoea batatas [Xu 2017]
- transcripts of the three Sj-pp1c genes mainly localize in the reproductive organs and tissues; Schistosoma japonicum [Zhao 2018]
- transcripts of the three Sj-pp1c genes mainly localize in the reproductive organs and tissues, determination of the localization of Sj-pp1c transcripts by in situ hybridization; Schistosoma japonicum [Zhao 2018]
- 1682-A cell; Rattus norvegicus [Yoo 2008]
- 293 cell; Homo sapiens [Kajino 2006]
- 293-IL-1RI cell; Homo sapiens [Kajino 2006]
- A-1207 cell (Aalpha subunit is expressed at high levels); Homo sapiens [Zhou 2003]
- A-549 cell (the enzyme activity is increased in long-term hypoxia); Homo sapiens [Zhou 2004]
- AD-293 cell; Homo sapiens [Dai 2006]
- adipocyte; Homo sapiens [Lu 2008]
- adipose tissue; Oryctolagus cuniculus, Rattus norvegicus [Ballou 1986, Shenolikar 1984]
- adipose tissue (reduced acitvity in diabetic animals); Rattus norvegicus [Begum 1991]
- adrenal cortex; Rattus norvegicus [Sayed 1997]
- adrenal gland; Homo sapiens [Zhao 2000]
- AGS cell; Homo sapiens [Chung 2007]
- AML-12 cell; Mus musculus [Yoo 2008]
- aorta (smooth muscle); Gallus gallus [Di Salvo 1985]
- atrium; Homo sapiens [Heijman 2017]
- B-lymphocyte (primary); Mus musculus [Kray 2005]
- blood; Homo sapiens [Smit 2008]
- blood platelet (Pro33-isozyme positive platelets show increased MLC and ERK phosphorylation and reduced protein phosphatase activity, and vice versa in Pro33-isozyme negative platelets, overview); Homo sapiens [Vijayan 2005]
- bloodstream form; Trypanosoma brucei [Chaudhuri 2001, Chinkers 2004]
- bone marrow; Homo sapiens [Zhao 2000]

References:
[Miernyk 1987] Miernyk, J.A.; Randall, D.D. Some properties of pea mitochondrial phospho-pyruvate dehydrogenase-phosphatase (1987), Plant Physiol., 83, 311-315.
[Ballou 1986] Ballou, L.M.; Fischer, E.H. Phosphoprotein phosphatases (1986), The Enzymes, 3rd Ed. (Boyer, P. D. , ed.), 17, 311-361.
[Takeda 1985] Takeda, M.; Usui, H.; Imazu, M.; Imanoka, T.; Kinohara, N.; Tsukamoto, H.; Maeta, K. The interaction and function of subunits in protein phosphatase 2A from pig heart and human erythrocyte (1985), Adv. Protein Phosphatases, 1, 215-233.
[Schlender 1985] Schlender, K.K.; Wilson, S.E.; Thysseril, T.J.; Mellgren, R.L. Characterization of polycation-stimulated phosphoprotein phosphatase (1985), Adv. Protein Phosphatases, 1, 311-326.
[Di Salvo 1985] Di Salvo, J.; Gifford, D.; Kokkinakis, A. Properties and function of a bovine aortic polycation-modulated protein phosphatase (1985), Adv. Protein Phosphatases, 1, 327-345.
[Hegardt 1986] Hegardt, F.G. Regulation of rat liver HMG-CoA reductase by reductase kinase and the cytosolic and microsomal protein phosphatases (1986), Adv. Protein Phosphatases, 3, 1-30.
[Thoen 1986] Thoen, C.; van Hove, L.; Stegers, H. The function of phosphorylation-dephosphorylation in messenger ribonucleoprotein translation (1986), Adv. Protein Phosphatases, 3, 121-150.
[Mieskes 1986] Mieskes, G.; Thiel, G.; S๖ling, H.D. Protein phosphatases of the guinea pig parotid gland (1986), Adv. Protein Phosphatases, 3, 383-404.
[Reed 1987] Reed, L.J.; Damuni, Z. Mitochondrial protein phosphatases (1987), Adv. Protein Phosphatases, 4, 59-76.
[Damuni 1987a] Damuni, Z.; Reed, L.J. Purification and characterization of a divalent cation-independent, spermine-stimulated protein phosphatase from bovine kidney mitochondria (1987), J. Biol. Chem., 262, 5133-5138.
[Kramer 1987] Kramer, G.; Chen, S.C.; Wollny, E.; Hardesty, B. Characterization of a high molecular weight phosphatase from rabbit reticulocytes (1987), Adv. Protein Phosphatases, 4, 269-292.
[Sun 1989] Sun, G.; Bailey, D.; Jones, M.W.; Markwell, J. Chloroplast thylakoid protein phosphatase is a membrane surface-associated activity (1989), Plant Physiol., 89, 238-243.
[Stewart 1988] Stewart, A.A.; Cohen, P. Protein phosphatase-2B from rabbit skeletal muscle: a Ca2+-dependent, calmodulin-stimulated enzyme (1988), Methods Enzymol., 159, 409-416.
[Cohen 1988] Cohen, P.; Alemany, S.; Hemmings, B.A.; Resink, T.J.; Stralfors, P.; Tung, H.Y.L. Protein phosphatase-1 and protein phosphatase-2A from rabbit skeletal muscle (1988), Methods Enzymol., 159, 390-408.
[DeGuzman 1988] DeGuzman, A.; Lee, E.Y.C. Preparation of low-molecular-weight forms of rabbit muscle protein phosphatase (1988), Methods Enzymol., 159, 356-368.
[Usui 1988] Usui, H.; Imazu, M.; Maeta, K.; Tsukamoto, H.; Azuma, K.; Takeda, M. Three distinct forms of type 2A protein phosphatase in human erythrocyte cytosol (1988), J. Biol. Chem., 263, 3752-3761.
[Merat 1987] Merat, D.L.; Cheung, W.Y. Calmodulin-dependent protein phosphatase: isolation of subunits and reconstitution to holoenzyme (1987), Methods Enzymol., 139, 79-87.
[Mieskes 1987] Mieskes, G.; S๖ling, H.D. Protein phosphatases of the guinea-pig parotid gland (1987), Eur. J. Biochem., 167, 377-382.
[Orgad 1987] Orgad, S.; Dudai, Y.; Cohen, P. The protein phosphatases of Drosophila melanogaster and their inhibitors (1987), Eur. J. Biochem., 164, 31-38.
[Shenolikar 1984] Shenolikar, S.; Ingebritsen, T.S. Protein (serine and threonine) phosphate phosphatases (1984), Methods Enzymol., 107, 102-129.
[Seigelchifer 1984] Seigelchifer, M.A.; Passeron, S. The separation and properties of two phosphoprotein phosphatases from the dimorphic fungus Mucor rouxii (1984), Arch. Biochem. Biophys., 229, 403-413.
[Lin 1980] Lin, P.P.C Phosphoprotein phosphatase of soybean hypocotyls. Purification, properties, and substrate specificities (1980), Plant Physiol., 66, 368-374.
[Tamura 1980a] Tamura, S.; Tsuiki, S. Purification and subunit structure of rat-liver phosphoprotein phosphatase, whose molecular weight is 260000 by gel filtration (phosphatase IB) (1980), Eur. J. Biochem., 111, 217-224.
[Tamura 1980b] Tamura, S.; Kikuchi, H.; Kikuchi, K.; Hiraga, A.; Tsuiki, S. Purification and subunit structure of a high-molecular-weight phosphoprotein phosphatase (phosphatase II) from rat liver (1980), Eur. J. Biochem., 104, 347-355.
[Begum 1991] Begum, N.; Sussman, E.; Draznin, B. Differential effects of diabetes on adipocyte and liver phosphotyrosine and phosphosereine phosphatase activities (1991), Diabetes, 40, 1620-1629.
[Ingebritsen 1983b] Ingebritsen, T.S.; Stewart, A.A.; Cohen, P. The protein phosphatases involved in cellular regulation. 6. Measurement of type-1 and type-2 protein phosphatases in extracts of mammalian tissues. An assessment of their physiological roles (1983), Eur. J. Biochem., 132, 297-307.
[Wollny 1984] Wollny, E.; Watkins, K.; Kramer, G.; Hardesty, B. Purification to homogeneity and partial characterization of a 56,000-dalton protein phosphatase from rabbit reticulocytes (1984), J. Biol. Chem., 259, 2484-2492.
[Damuni 1987b] Damuni, Z.; Reed, L.J. Purification and properties of the catalytic subunit of the branched-chain alpha-keto acid dehydrogenase phosphatase from bovine kidney mitochondria (1987), J. Biol. Chem., 262, 5129-5132.
[Honkanen 1991] Honkanen, R.E.; Zwiller, J.; Daily, S.L.; Khatra, B.S.; Dukelow, M.; Boynton, A.L. Identification, purification, and characterization of a novel serine/threonine protein phosphatase from bovine brain (1991), J. Biol. Chem., 266, 6614-6619.
[Barik 1993] Barik, S. Expression and biochemical properties of a protein serine/threonine phosphatase encoded by bacteriophage lambda (1993), Proc. Natl. Acad. Sci. USA, 90, 10633-10637.
[Nishimura 1995] Nishimura, M.; Uyeda, K. Purification and characterization of a novel xylulose 5-phosphate-activated protein phosphatase catalyzing dephosphorylation of fructose-6-phosphate,2-kinase:fructose-2,6-bisphosphatase (1995), J. Biol. Chem., 270, 26341-26346.
[Nagase 1997] Nagase, T.; Murakami, T.; Nozaki, H.; Inoue, R.; Nishito, Y.; Tanabe, O.; Usui, H.; Takeda, M. Tissue and subcellular distributions, and characterization of rat brain protein phosphatase 2A containing a 72-kDa delta/B subunit (1997), J. Biochem., 122, 178-187.
[Sayed 1997] Sayed, S.B.; Whitehouse, B.J.; Jones, P.M. Phosphoserine/threonine phosphatases in the rat adrenal cortex: a role in the control of steroidogenesis? (1997), J. Endocrinol., 154, 449-458.
[Jolivet 1998] Jolivet, P.; Queiroz-Claret, C.; Bergeron, E.; Meunier, J.C. Characterization of an exocellular protein phosphatase with dual specificity from the yeast Yarrowia lipolytica (1998), Int. J. Biochem. Cell Biol., 30, 783-796.
[Ganguly 1999] Ganguly, S.; Singh, M. Purification and characterization of a protein phosphatase from winged bean (1999), Phytochemistry, 52, 239-246.
[Dobson 1999] Dobson, S.; May, T.; Berriman, M.; Del Vecchio, C.; Fairlamb, A.H.; Chakrabarti, D.; Barik, S. Characterization of protein Ser/Thr phosphatases of the malaria parasite, Plasmodium falciparum: inhibition of the parasitic calcineurin by cyclophilin-cyclosporin complex (1999), Mol. Biochem. Parasitol., 99, 167-181.
[Murphy 1999] Murphy, M.B.; Levi, S.K.; Egelhoff, T.T. Molecular characterization and immunolocalization of Dictyostelium discoideum protein phosphatase 2A (1999), FEBS Lett., 456, 7-12.
[Zhao 2000] Zhao, R.; Qi, Y.; Zhao, Z.J. FYVE-DSP1, a dual-specificity protein phosphatase containing an FYVE domain (2000), Biochem. Biophys. Res. Commun., 270, 222-229.
[Zhou 2003] Zhou, J.; Pham, H.T.; Ruediger, R.; Walter, G. Characterization of the Aalpha and Abeta subunit isoforms of protein phosphatase 2A: differences in expression, subunit interaction, and evolution (2003), Biochem. J., 369, 387-398.
[Jeong 2003] Jeong, J.Y.; Johns, J.; Sinclair, C.; Park, J.M.; Rossie, S. Characterization of Saccharomyces cerevisiae protein Ser/Thr phosphatase T1 and comparison to its mammalian homolog PP5 (2003), BMC Cell Biol., 4, 3.
[Tolstykh 2000] Tolstykh, T.; Lee, J.; Vafai, S.; Stock, J.B. Carboxyl methylation regulates phosphoprotein phosphatase 2A by controlling the association of regulatory B subunits (2000), EMBO J., 19, 5682-5691.
[Chaudhuri 2001] Chaudhuri, M. Cloning and characterization of a novel serine/threonine protein phosphatase type 5 from Trypanosoma brucei (2001), Gene, 266, 1-13.
[Ramulu 2001] Ramulu, P.; Nathans, J. Cellular and subcellular localization, N-terminal acylation, and calcium binding of Caenorhabditis elegans protein phosphatase with EF-hands (2001), J. Biol. Chem., 276, 25127-25135.
[Lindenthal 2002] Lindenthal, C.; Klinkert, M.Q. Identification and biochemical characterisation of a protein phosphatase 5 homologue from Plasmodium falciparum (2002), Mol. Biochem. Parasitol., 120, 257-268.
[Gentry 2002] Gentry, M.S.; Hallberg, R.L. Localization of Saccharomyces cerevisiae protein phosphatase 2A subunits throughout mitotic cell cycle (2002), Mol. Biol. Cell, 13, 3477-3492.
[Andreeva 2001b] Andreeva, A.V.; Kutuzov, M.A. Nuclear localization of the plant protein Ser/Thr phosphatase PP7 (2001), Mol. Cell. Biol. Res. Commun., 4, 345-352.
[de la Fuente van Bentem 2003] de la Fuente van Bentem, S.; Vossen, J.H.; Vermeer, J.E.; de Vroomen, M.J.; Gadella, T.W., Jr.; Haring, M.A.; Cornelissen, B.J. The subcellular localization of plant protein phosphatase 5 isoforms is determined by alternative splicing (2003), Plant Physiol., 133, 702-712.
[Chinkers 2004] Chinkers, M. PP5: the TPR phosphatase (2004), Topics in Current Genetics (Arino, J. , Alexander, D. R. Eds. ) Springer, 5, 107-130.
[Zeke 2005] Zeke, T.; Morrice, N.; Vazquez-Martin, C.; Cohen, P.T. Human protein phosphatase 5 dissociates from heat-shock proteins and is proteolytically activated in response to arachidonic acid and the microtubule-depolymerizing drug nocodazole (2005), Biochem. J., 385, 45-56.
[Inostroza 2005] Inostroza, J.; Saenz, L.; Calaf, G.; Cabello, G.; Parra, E. Role of the phosphatase PP4 in the activation of JNK-1 in prostate carcinoma cell lines PC-3 and LNCaP resulting in increased AP-1 and EGR-1 activity (2005), Biol. Res., 38, 163-178.
[Cohen 2005] Cohen, P.T.; Philp, A.; Vazquez-Martin, C. Protein phosphatase 4 - from obscurity to vital functions (2005), FEBS Lett., 579, 3278-3286.
[Ichikawa 2004] Ichikawa, E.; Tsurusaki, Y.; Yamaguchi, M. Suppressive effect of regucalcin on protein phosphatase activity in the heart cytosol of normal and regucalcin transgenic rats (2004), Int. J. Mol. Med., 13, 289-293.
[Hatori 2004] Hatori, H.; Zenkoh, T.; Kobayashi, M.; Ohtsu, Y.; Shigematsu, N.; Setoi, H.; Hino, M.; Handa, H. FR225659-binding proteins: identification as serine/threonine protein phosphatase PP1 and PP2A using high-performance affinity beads (2004), J. Antibiot., 57, 456-461.
[Zhou 2004] Zhou, G.; Golden, T.; Aragon, I.V.; Honkanen, R.E. Ser/Thr protein phosphatase 5 inactivates hypoxia-induced activation of an apoptosis signal-regulating kinase 1/MKK-4/JNK signaling cascade (2004), J. Biol. Chem., 279, 46595-46605.
[Vijayan 2005] Vijayan, K.V.; Liu, Y.; Sun, W.; Ito, M.; Bray, P.F. The Pro33 isoform of integrin beta3 enhances outside-in signaling in human platelets by regulating the activation of serine/threonine phosphatases (2005), J. Biol. Chem., 280, 21756-21762.
[Kray 2005] Kray, A.E.; Carter, R.S.; Pennington, K.N.; Gomez, R.J.; Sanders, L.E.; Llanes, J.M.; Khan, W.N.; Ballard, D.W.; Wadzinski, B.E. Positive regulation of IkappaB kinase signaling by protein serine/threonine phosphatase 2A (2005), J. Biol. Chem., 280, 35974-35982.
[Thelin 2005] Thelin, W.R.; Kesimer, M.; Tarran, R.; Kreda, S.M.; Grubb, B.R.; Sheehan, J.K.; Stutts, M.J.; Milgram, S.L. The cystic fibrosis transmembrane conductance regulator is regulated by a direct interaction with the protein phosphatase 2A (2005), J. Biol. Chem., 280, 41512-41520.
[Jin 2004] Jin, F.; Ji, C.; Liu, L.; Dai, J.; Gu, S.; Sun, X.; Xie, Y.; Mao, Y. Molecular cloning and characterization of a novel human protein phosphatase 2C cDNA (PP2C epsilon) (2004), Mol. Biol. Rep., 31, 197-202.
[Liu 2005] Liu, L.; Zhang, J.; Yuan, J.; Dang, Y.; Yang, C.; Chen, X.; Xu, J.; Yu, L. Characterization of a human regulatory subunit of protein phosphatase 3 gene (PPP3RL) expressed specifically in testis (2005), Mol. Biol. Rep., 32, 41-45.
[Crossthwaite 2006] Crossthwaite, A.J.; Ciruela, A.; Rayner, T.F.; Cooper, D.M. A direct interaction between the N terminus of adenylyl cyclase AC8 and the catalytic subunit of protein phosphatase 2A (2006), Mol. Pharmacol., 69, 608-617.
[Yu 2005] Yu, R.M.K.; Wong, M.M.; Jack, R.W.; Kong, R.Y. Structure, evolution and expression of a second subfamily of protein phosphatase 2A catalytic subunit genes in the rice plant (Oryza sativa L.) (2005), Planta, 222, 757-768.
[Chung 2007] Chung, H.Y.; Cha, B.; Kim, H. Inhibition of serine-threonine protein phosphatases in monocyte chemoattractant protein-1 expression in Helicobacter pylori-stimulated gastric epithelial cells (2007), Ann. N. Y. Acad. Sci., 1095, 220-227.
[Karlsson 2006] Karlsson, M.; Mandl, M.; Keyse, S.M. Spatio-temporal regulation of mitogen-activated protein kinase (MAPK) signalling by protein phosphatases (2006), Biochem. Soc. Trans., 34, 842-845.
[Belakavadi 2007] Belakavadi, M.; Prabhakar, B.T.; Salimath, B.P. Purification and characterization of butyrate-induced protein phosphatase involved in apoptosis of Ehrlich ascites tumor cells (2007), Biochim. Biophys. Acta, 1770, 39-47.
[Dai 2006] Dai, J.; Zhang, J.; Sun, Y.; Wu, Q.; Sun, L.; Ji, C.; Gu, S.; Feng, C.; Xie, Y.; Mao, Y. Characterization of a novel human protein phosphatase 2C family member, PP2Ckappa (2006), Int. J. Mol. Med., 17, 1117-1123.
[Kajino 2006] Kajino, T.; Ren, H.; Iemura, S.; Natsume, T.; Stefansson, B.; Brautigan, D.L.; Matsumoto, K.; Ninomiya-Tsuji, J. Protein phosphatase 6 down-regulates TAK1 kinase activation in the IL-1 signaling pathway (2006), J. Biol. Chem., 281, 39891-39896.
[Anderson 2006] Anderson, S.; Jones, C.; Saha, L.; Chaudhuri, M. Functional characterization of the serine/threonine protein phosphatase 5 from Trypanosoma brucei (2006), J. Parasitol., 92, 1152-1161.
[Kuroda 2007] Kuroda, F.; Moss, J.; Vaughan, M. Regulation of brefeldin A-inhibited guanine nucleotide-exchange protein 1 (BIG1) and BIG2 activity via PKA and protein phosphatase 1gamma (2007), Proc. Natl. Acad. Sci. USA, 104, 3201-3206.
[Phee 2008] Phee, B.K.; Kim, J.I.; Shin, D.H.; Yoo, J.; Park, K.J.; Han, Y.J.; Kwon, Y.K.; Cho, M.H.; Jeon, J.S.; Bhoo, S.H.; Hahn, T.R. A novel protein phosphatase indirectly regulates phytochrome-interacting factor 3 via phytochrome (2008), Biochem. J., 415, 247-255.
[Stefansson 2008] Stefansson, B.; Ohama, T.; Daugherty, A.E.; Brautigan, D.L. Protein phosphatase 6 regulatory subunits composed of ankyrin repeat domains (2008), Biochemistry, 47, 1442-1451.
[Mourtada-Maarabouni 2008] Mourtada-Maarabouni, M.; Williams, G.T. Protein phosphatase 4 regulates apoptosis, proliferation and mutation rate of human cells (2008), Biochim. Biophys. Acta, 1783, 1490-1502.
[Golden 2008b] Golden, T.; Swingle, M.; Honkanen, R.E. The role of serine/threonine protein phosphatase type 5 (PP5) in the regulation of stress-induced signaling networks and cancer (2008), Cancer Metastasis Rev., 27, 169-178.
[Lu 2008] Lu, G.; Wang, Y. Functional diversity of mammalian type 2C protein phosphatase isoforms: new tales from an old family (2008), Clin. Exp. Pharmacol. Physiol., 35, 107-112.
[Pulido 2008] Pulido, R.; Hooft van Huijsduijnen, R. Protein tyrosine phosphatases: dual-specificity phosphatases in health and disease (2008), FEBS J., 275, 848-866.
[Toyo-oka 2008] Toyo-oka, K.; Mori, D.; Yano, Y.; Shiota, M.; Iwao, H.; Goto, H.; Inagaki, M.; Hiraiwa, N.; Muramatsu, M.; Wynshaw-Boris, A.; Yoshiki, A.; Hirotsune, S. Protein phosphatase 4 catalytic subunit regulates Cdk1 activity and microtubule organization via NDEL1 dephosphorylation (2008), J. Cell Biol., 180, 1133-1147.
[Vereshchagina 2008] Vereshchagina, N.; Ramel, M.C.; Bitoun, E.; Wilson, C. The protein phosphatase PP2A-B subunit Widerborst is a negative regulator of cytoplasmic activated Akt and lipid metabolism in Drosophila (2008), J. Cell Sci., 121, 3383-3392.
[Yoo 2008] Yoo, S.J.; Jimenez, R.H.; Sanders, J.A.; Boylan, J.M.; Brautigan, D.L.; Gruppuso, P.A. The alpha4-containing form of protein phosphatase 2A in liver and hepatic cells (2008), J. Cell. Biochem., 105, 290-300.
[Kelker 2009] Kelker, M.S.; Page, R.; Peti, W. Crystal structures of protein phosphatase-1 bound to nodularin-R and tautomycin: a novel scaffold for structure-based drug design of serine/threonine phosphatase inhibitors (2009), J. Mol. Biol., 385, 11-21.
[Wang 2008b] Wang, N.; Leung, H.T.; Pak, W.L.; Carl, Y.T.; Wadzinski, B.E.; Shieh, B.H. Role of protein phosphatase 2A in regulating the visual signaling in Drosophila (2008), J. Neurosci., 28, 1444-1451.
[Wilkerson 2008] Wilkerson, J.E.; Satriotomo, I.; Baker-Herman, T.L.; Watters, J.J.; Mitchell, G.S. Okadaic acid-sensitive protein phosphatases constrain phrenic long-term facilitation after sustained hypoxia (2008), J. Neurosci., 28, 2949-2958.
[Jones 2008] Jones, C.; Anderson, S.; Singha, U.K.; Chaudhuri, M. Protein phosphatase 5 is required for Hsp90 function during proteotoxic stresses in Trypanosoma brucei (2008), Parasitol. Res., 102, 835-844.
[Moes 2008] Moes, D.; Himmelbach, A.; Korte, A.; Haberer, G.; Grill, E. Nuclear localization of the mutant protein phosphatase abi1 is required for insensitivity towards ABA responses in Arabidopsis (2008), Plant J., 54, 806-819.
[Genoud 2008] Genoud, T.; Santa Cruz, M.T.; Kulisic, T.; Sparla, F.; Fankhauser, C.; Metraux, J.P. The protein phosphatase 7 regulates phytochrome signaling in Arabidopsis (2008), PLoS ONE, 3, e2699.
[Huang 2008] Huang, H.S.; Lee, E.Y. Protein phosphatase-1 inhibitor-3 is an in vivo target of caspase-3 and participates in the apoptotic response (2008), J. Biol. Chem., 283, 18135-18146.
[Takeda 2009] Takeda, K.; Komuro, Y.; Hayakawa, T.; Oguchi, H.; Ishida, Y.; Murakami, S.; Noguchi, T.; Kinoshita, H.; Sekine, Y.; Iemura, S.; Natsume, T.; Ichijo, H. Mitochondrial phosphoglycerate mutase 5 uses alternate catalytic activity as a protein serine/threonine phosphatase to activate ASK1 (2009), Proc. Natl. Acad. Sci. USA, 106, 12301-12305.
[Thaci 2010] Thaci, D.; Salgo, R. Malignancy concerns of topical calcineurin inhibitors for atopic dermatitis: facts and controversies (2010), Clin. Dermatol., 28, 52-56.
[Deng 2009b] Deng, J.; Lv, X.T.; Wu, Q.; Huang, X.N. Ginsenoside Rg(1) inhibits rat left ventricular hypertrophy induced by abdominal aorta coarctation: involvement of calcineurin and mitogen-activated protein kinase signalings (2009), Eur. J. Pharmacol., 608, 42-47.
[Tanuma 2008] Tanuma, N.; Kim, S.E.; Beullens, M.; Tsubaki, Y.; Mitsuhashi, S.; Nomura, M.; Kawamura, T.; Isono, K.; Koseki, H.; Sato, M.; Bollen, M.; Kikuchi, K.; Shima, H. Nuclear inhibitor of protein phosphatase-1 (NIPP1) directs protein phosphatase-1 (PP1) to dephosphorylate the U2 small nuclear ribonucleoprotein particle (snRNP) component, spliceosome-associated protein 155 (Sap155) (2008), J. Biol. Chem., 283, 35805-35814.
[Smit 2008] Smit, N.P.; Van Rossum, H.H.; Romijn, F.P.; Sellar, K.J.; Breetveld, M.; Gibbs, S.; Van Pelt, J. Calcineurin activity and inhibition in skin and (epi)dermal cell cultures (2008), J. Invest. Dermatol., 128, 1686-1690.
[Nicolaou 2009b] Nicolaou, P.; Hajjar, R.J.; Kranias, E.G. Role of protein phosphatase-1 inhibitor-1 in cardiac physiology and pathophysiology (2009), J. Mol. Cell. Cardiol., 47, 365-371.
[Rubiolo 2012] Rubiolo, J.A.; Lopez-Alonso, H.; Alfonso, A.; Vega, F.V.; Vieytes, M.R.; Botana, L.M. Characterization and activity determination of the human protein phosphatase 2A catalytic subunit alpha expressed in insect larvae (2012), Appl. Biochem. Biotechnol., 167, 918-928.
[De Wever 2014] De Wever, V.; Nasa, I.; Chamousset, D.; Lloyd, D.; Nimick, M.; Xu, H.; Trinkle-Mulcahy, L.; Moorhead, G.B. The human mitotic kinesin KIF18A binds protein phosphatase 1 (PP1) through a highly conserved docking motif (2014), Biochem. Biophys. Res. Commun., 453, 432-437.
[Sents 2013] Sents, W.; Ivanova, E.; Lambrecht, C.; Haesen, D.; Janssens, V. The biogenesis of active protein phosphatase 2A holoenzymes: a tightly regulated process creating phosphatase specificity (2013), FEBS J., 280, 644-661.
[Taira 2013] Taira, J.; Kida, Y.; Kuwano, K.; Higashimoto, Y. Protein phosphatase 2A dephosphorylates phosphoserines in nucleocytoplasmic shuttling and secretion of high mobility group box 1 (2013), J. Biochem., 154, 299-308.
[Gallet 2014] Gallet, C.; Demonchy, R.; Koppel, C.; Grellier, P.; Kohl, L. A Protein Phosphatase 1 involved in correct nucleus positioning in trypanosomes (2014), Mol. Biochem. Parasitol., 192, 49-54.
[Chen 2014] Chen, J.; Hu, R.; Zhu, Y.; Shen, G.; Zhang, H. Arabidopsis thaliana phosphotyrosyl phosphatase activator is essential for protein phosphatase 2A holoenzyme assembly and plays important roles in hormone signaling, salt stress response, and plant development (2014), Plant Physiol., 166, 1519-1534.
[Park 2012] Park, J.H.; Kim, W.Y.; Chae, H.B.; Kim, M.G.; Lee, S.Y. Serine/threonine protein phosphatase 5 (PP5) interacts with substrate under heat stress conditions and forms protein complex in Arabidopsis (2012), Plant Signal. Behav., 7, 535-538.
[Gregorio 2014] Gregorio, L.K.; Esteves, S.L.; Fardilha, M. Protein phosphatase 1 catalytic isoforms: specificity toward interacting proteins (2014), Transl. Res., 164, 366-391.
[Uhrig 2013] Uhrig, R.G.; Labandera, A.M.; Moorhead, G.B. Arabidopsis PPP family of serine/threonine protein phosphatases: many targets but few engines (2013), Trends Plant Sci., 18, 505-513.
[LeMaire 2017] LeMaire, S.; Raghuram, V.; Grady, C.R.; Pickering, C.M.; Chou, C.-L.; Umejiego, E.N.; Knepper, M.A. Serine/threonine phosphatases and aquaporin-2 regulation in renal collecting duct (2017), Am. J. Physiol. Renal. Physiol., 312, F84-F95 .
[Zhao 2018] Zhao, L.; Lu, Z.; He, X.; Mughal, M.; Fang, R.; Zhou, Y.; Zhao, J.; Gasser, R.; Grevelding, C.; Ye, Q.; Hu, M. Serine/threonine protein phosphatase 1 (PP1) controls growth and reproduction in Schistosoma japonicum (2018), FASEB J., 32, 6626-6642 .
[Janczarek 2018] Janczarek, M.; Vinardell, J.M.; Lipa, P.; Karas, M. Hanks-type Serine/threonine protein kinases and phosphatases in bacteria roles in signaling and adaptation to various environments (2018), Int. J. Mol. Sci., 19, 2872-2901 .
[Heijman 2017] Heijman, J.; Ghezelbash, S.; Wehrens, X.H.T.; Dobrev, D. Serine/threonine phosphatases in atrial fibrillation (2017), J. Mol. Cell. Cardiol., 103, 110-120 .
[Hoffman 2017] Hoffman, A.; Taleski, G.; Sontag, E. The protein serine/threonine phosphatases PP2A, PP1 and calcineurin A triple threat in the regulation of the neuronal cytoskeleton (2017), Mol. Cell. Neurosci., 84, 119-131 .
[Kant 2015] Kant, S.; Agarwal, S.; Pancholi, P.; Pancholi, V. The Streptococcus pyogenes orphan protein tyrosine phosphatase, SP-PTP, possesses dual specificity and essential virulence regulatory functions (2015), Mol. Microbiol., 97, 515-540 .
[Xu 2017] Xu, P.; Yong, B.; Shao, H.; Shen, J.; He, B.; Ma, Q.; Yuan, X.; Wang, Y. Cloning and characterization of a serine/threonine protein phosphatase 2A-encoding gene IbPP2A1 from Ipomoea batatas (L.) lam (2017), Turk. J. Biol., 41, 148-157 .
[Kramer 2017] Kramer, S. The ApaH-like phosphatase TbALPH1 is the major mRNA decapping enzyme of trypanosomes (2017), PLoS Pathog., 13, e1006456 .
[Shamma 2022] Shamma, F.; Rego, E.H.; Boutte, C.C. Mycobacterial serine/threonine phosphatase PstP is phosphoregulated and localized to mediate control of cell wall metabolism (2022), Mol. Microbiol., 118, 47-60.